Glycan: (Xyl)3
KEGG glycan G08489

Properties:
Mass: 414.4
Composition: (Xyl)3

Cross-references:
CCSD
GlyTouCan: G24733ZD
JCGGDB: JCGG-STR014032
